UMP biosynthesis via de novo pathway in Anaeromyxobacter dehalogenans (strain ATCC BAA-258 / DSM 21875 / 2CP-1)

Class: Pyrimidine metabolism

Sub-pathway: (S)-dihydroorotate from bicarbonate
Step 2 of 3: Aspartate carbamoyltransferase catalytic subunit, gene pyrB (A2cp1_2330), UniProt B8JAE9, EC 2.1.3.2
  carbamoyl phosphate + L-aspartate = N-carbamoyl-L-aspartate + phosphate + H(+) [RHEA:20013]
  Function: Catalyzes the condensation of carbamoyl phosphate and aspartate to form carbamoyl aspartate and inorganic phosphate, the committed step in the de novo pyrimidine nucleotide biosynthesis pathway.
  Evidence for the pathway: by sequence model
Step 3 of 3: Dihydroorotase, gene pyrC (A2cp1_2329), UniProt B8JAE8, EC 3.5.2.3
  (S)-dihydroorotate + H2O = N-carbamoyl-L-aspartate + H(+) [RHEA:24296]
  Cofactors: Zn(2+)
  Function: Catalyzes the reversible cyclization of carbamoyl aspartate to dihydroorotate.
  Evidence for the pathway: by sequence model

Sub-pathway: orotate from (S)-dihydroorotate (quinone route)
Step 1 of 1: Dihydroorotate dehydrogenase (quinone), gene pyrD (A2cp1_2662), UniProt B8JDF0, EC 1.3.5.2
  (S)-dihydroorotate + a quinone = orotate + a quinol [RHEA:30187]
  Cofactors: FMN
  Location: Cell membrane; Peripheral membrane protein
  Evidence for the pathway: by sequence model

Sub-pathway: UMP from orotate
Step 2 of 2: Orotidine 5'-phosphate decarboxylase, gene pyrF (A2cp1_4088), UniProt B8J9L8, EC 4.1.1.23
  orotidine 5'-phosphate + H(+) = UMP + CO2 [RHEA:11596]
  Evidence for the pathway: by sequence model
